Sulfobromophthalein
Rattus norvegicus, Comparative Toxicogenomics Database, MeSH D013448

Sulfobromophthalein results in decreased activity of protein:
- Gsta3, Gstm2 (PMID 8968379)
- Slc19a1 (PMID 14612385)

Interactions in context:
- ABCB4 protein affects the transport of Sulfobromophthalein (PMID 15304119)
- Sulfobromophthalein binds to [GSTA1 protein co-treated with GSTA1 protein] (PMID 3783048)
- Sulfobromophthalein binds to [GSTA3 protein co-treated with GSTA1 protein] (PMID 3783048)
- Sulfobromophthalein inhibits the reaction [HGF protein results in increased uptake of estradiol-17 beta-glucuronide] (PMID 18031729)
- Sulfobromophthalein inhibits the reaction [SLC19A1 protein affects the transport of Methotrexate] (PMID 14612385)
- Sulfobromophthalein inhibits the reaction [SLC22A19 protein affects the transport of estrone sulfate] (PMID 16079298)
- Sulfobromophthalein inhibits the reaction [SLC22A8 protein results in increased uptake of estrone sulfate] (PMID 10224140)
- Sulfobromophthalein inhibits the reaction [SLC46A1 protein results in increased transport of Folic Acid] (PMID 18174275)
- Sulfobromophthalein inhibits the reaction [SLCO1A1 protein results in increased uptake of perfluorooctanoic acid] (PMID 19616083)
